Adcy2 (MGI:MGI:99676)
GO-CAM causal activity model. Organism: Mus musculus.

Annotated activities:
- Adcy2 has adenylate cyclase activity [PMID 7766992]
- Adcy2 acts causally upstream of or within adenylate cyclase-modulating G protein-coupled receptor signaling pathway [PMID 9870949]
- Adcy2 acts causally upstream of or within activation of adenylate cyclase activity [PMID 7766992]
Other statements:
- Adcy2 (located in dendrite) [PMID 9870949]
- Adcy2 (located in membrane) [PMID 9870949]
- Adcy2 (located in plasma membrane) [PMID 7766992]